mir430c-21 (ZFIN:ZDB-MIRNAG-090929-233)
Organism: Danio rerio
Type: Gene Ontology causal activity model

Annotated activities:
- ZDB-MIRNAG-090929-233 acts causally upstream of or within ventricular system development [genetic interaction: PMID 20448148]